SynGO synapse annotation of Senp5
GO-CAM causal activity model. Organism: Mus musculus.
Rationale: "Immunoreactivity was observed in both the presynaptic and postsynaptic areas of excitatory synapses in the cerebellar granular layer and the molecular layer (Figure 8a-d). Mitochondria were also immuno-positive for SENP5 in this region (Figure 8b). Similar distribution profiles, that is, synaptic and mitochondrial localization of SENP5, were observed in the cortex and hippocampus (data not shown). Immunogold silver-enhanced immunoelectron microscopy indicated that immunogold particles associated with SENP5 were distributed in both pre- and post-synapses, as well as in mitochondria (Figure 9a-d). The proximity to the plasma membrane varied for each particle in the pre- and post-synaptic regions, suggesting that SENP5 associates with a variety of SUMOylated synaptic proteins. These synaptic localization patterns were observed in excitatory synapses and rarely observed in inhibitory synapses (Figure 9c,e,f). We also found particles located on the outer membranes of mitochondria (Figure 9b,d). This finding was consistent with the observed co-localization of SENP5 and TOM20 in immunocytochemical analyses (Figure 7d). Taken together, our observations suggest that SENP5 plays a role in the regulation of synaptic transmission and mitochondrial function.". Experimental description: M&M: "For immunoelectron microscopy, mice were perfused with 4% PFA containing 0.05% glutaraldehyde and brain sections were cut using a DTK-1000 vibrating microtome (Dosaka EM)." antibody: SENP5, Proteintech #19529-1-AP, A synthetic peptide corresponding to 258-277 aa residues of human SENP5, Rabbit (polyclonal)

Annotated activities:
1. activity of Senp5 [PMID 29277914]
   occurs in: presynaptic cytosol (part of cerebral cortex) [PMID 29277914]

2. activity of Senp5 [PMID 29277914]
   occurs in: presynaptic cytosol (part of hippocampal formation) [PMID 29277914]

Gene products: Senp5